Curated chemical-gene interactions, Comparative Toxicogenomics Database
Organism: Mus musculus

The compound results in decreased activity of protein:
- Cat (PMID 30389395)

Interactions in context:
- chromous chloride affects the reaction [the compound results in decreased activity of CAT protein] (PMID 30389395)
- the compound affects the reaction [chromous chloride results in decreased activity of CAT protein] (PMID 30389395)
- [the compound results in increased abundance of Molybdenum] inhibits the reaction [Glucose results in increased secretion of INS1 protein] (PMID 33038468)
- [the compound results in increased abundance of Molybdenum] which results in decreased expression of UQCRC1 mRNA (PMID 33038468)

Effects on cell and tissue processes:
- [the compound results in increased abundance of Molybdenum] which affects ATP metabolic process, in Insulin-Secreting Cells, Cells, Cultured (PMID 33038468)
- [[the compound results in increased abundance of Molybdenum] which affects ATP metabolic process] which results in decreased abundance of Adenosine Triphosphate, in Insulin-Secreting Cells, Cells, Cultured (PMID 33038468)
- [the compound results in increased abundance of Molybdenum] which results in decreased cytochrome-c oxidase activity, in Insulin-Secreting Cells, Cells, Cultured, Mitochondria (PMID 33038468)
- chromous chloride affects the reaction [the compound results in decreased glutathione peroxidase activity], in 3T3 Cells (PMID 30389395)
- the compound affects the reaction [chromous chloride results in decreased glutathione peroxidase activity], in 3T3 Cells (PMID 30389395)
- the compound results in decreased glutathione peroxidase activity, in 3T3 Cells (PMID 30389395)
- chromous chloride affects the reaction [the compound results in increased lipid catabolic process], in 3T3 Cells (PMID 30389395)
- the compound affects the reaction [chromous chloride results in increased lipid catabolic process], in 3T3 Cells (PMID 30389395)
- the compound results in increased lipid catabolic process, in 3T3 Cells (PMID 30389395)
- [the compound results in increased abundance of Molybdenum] which affects mitochondrial membrane, in Insulin-Secreting Cells, Cells, Cultured, Mitochondrial Membranes (PMID 33038468)
- [[the compound results in increased abundance of Molybdenum] which affects mitochondrial membrane] which results in decreased abundance of Arachidonic Acid, in Insulin-Secreting Cells, Cells, Cultured, Mitochondrial Membranes (PMID 33038468)
- [[the compound results in increased abundance of Molybdenum] which affects mitochondrial membrane] which results in decreased abundance of stearic acid, in Insulin-Secreting Cells, Cells, Cultured, Mitochondrial Membranes (PMID 33038468)
- [[the compound results in increased abundance of Molybdenum] which affects mitochondrial membrane] which results in increased abundance of palmitoleic acid, in Insulin-Secreting Cells, Cells, Cultured, Mitochondrial Membranes (PMID 33038468)
- [the compound results in increased abundance of Molybdenum] which affects mitochondrial membrane organization, in Insulin-Secreting Cells, Cells, Cultured, Mitochondrial Membranes (PMID 33038468)
- [[the compound results in increased abundance of Molybdenum] which affects mitochondrial membrane organization] which results in increased potassium ion transport, in Insulin-Secreting Cells, Cells, Cultured, Mitochondrial Membranes (PMID 33038468)
- [[the compound results in increased abundance of Molybdenum] which affects mitochondrial membrane organization] which results in increased proton transmembrane transport, in Insulin-Secreting Cells, Cells, Cultured, Mitochondrial Membranes (PMID 33038468)
- [the compound results in increased abundance of Molybdenum] which results in decreased NADH dehydrogenase (ubiquinone) activity, in Insulin-Secreting Cells, Cells, Cultured, Mitochondria (PMID 33038468)
- chromous chloride affects the reaction [the compound results in increased reactive oxygen species biosynthetic process], in 3T3 Cells (PMID 30389395)
- the compound affects the reaction [chromous chloride results in increased reactive oxygen species biosynthetic process], in 3T3 Cells (PMID 30389395)
- the compound results in increased reactive oxygen species biosynthetic process, in 3T3 Cells (PMID 30389395)
- [the compound results in increased abundance of Molybdenum] which affects regulation of mitochondrial membrane potential, in Insulin-Secreting Cells, Cells, Cultured, Mitochondria (PMID 33038468)
- [the compound results in increased abundance of Molybdenum] which results in decreased succinate dehydrogenase (ubiquinone) activity, in Insulin-Secreting Cells, Cells, Cultured, Mitochondria (PMID 33038468)
- chromous chloride affects the reaction [the compound results in decreased superoxide dismutase activity], in 3T3 Cells (PMID 30389395)
- the compound affects the reaction [chromous chloride results in decreased superoxide dismutase activity], in 3T3 Cells (PMID 30389395)
- the compound results in decreased superoxide dismutase activity, in 3T3 Cells (PMID 30389395)
- [the compound results in increased abundance of Molybdenum] which results in decreased ubiquinol-cytochrome-c reductase activity, in Insulin-Secreting Cells, Cells, Cultured, Mitochondria (PMID 33038468)

Compound: molybdenum trioxide (MeSH C082290)
